Organism: Staphylococcus aureus
Category: Metabolite Pathway / Drug Action

Description
Vancomycin is a glycopeptide antibiotic used to treat severe but susceptible bacterial infections such as MRSA (methicillin-resistant Staphylococcus aureus) infections. Administered intravenously, vancomycin is indicated in adult and pediatric patients for the treatment of septicemia, infective endocarditis, skin and skin structure infections, bone infections, and lower respiratory tract infections. Administered orally, vancomycin is indicated in adult and pediatric patients for the treatment of Clostridium difficile-associated diarrhea and for enterocolitis caused by Staphylococcus aureus (including methicillin-resistant strains). The bactericidal action of vancomycin results primarily from inhibition of cell-wall biosynthesis. Specifically, vancomycin prevents incorporation of N-acetylmuramic acid (NAM)- and N-acetylglucosamine (NAG)-peptide subunits from being incorporated into the peptidoglycan matrix, which forms the major structural component of Gram-positive cell walls. Vancomycin forms hydrogen bonds with the terminal D-alanyl-D-alanine moieties of the NAM/NAG-peptides, preventing the incorporation of the NAM/NAG-peptide subunits into the peptidoglycan matrix. Vancomycin may also alter bacterial-cell-membrane permeability and RNA synthesis. Vancomycin is not active in vitro against gram-negative bacilli, mycobacteria, or fungi.

Genes in the diagram
pbp3

Compounds and other labels in the diagram
Peptide; Protein; Vancomycin

References
PMID 29083794

Pathway: Vancomycin Action Pathway (SMP0125668, PW127233)